STK4: pathway-derived functional interactions
Reactome functional interaction network. Organism: Homo sapiens.

STK4 acts on [catalysis] LATS1, LATS2, MOB1A, MOB1B.
STK4 is acted on by [catalysis] CASP3.
STK4 is acted on by [expression control] E2F1, EGR1, EP300, GATA1, HNF4A, MYC, REST.
STK4 is functionally linked, without direction, to [same complex] SAV1.